TMEM248 (Homo sapiens): relations recorded in Comparative Toxicogenomics Database

TMEM248 is affected by Arsenic [PMID 25304211]; N(alpha)-methyl-L-tryptophan [PMID 31054353]; acrylamide [PMID 32763439]; benzo[a]pyrene [PMID 26238291, 27901495]; benzo[a]pyrene diol epoxide I [PMID 19150397]; bisphenol A [PMID 31601247]; cobalt dichloride [PMID 19376846]; fulvestrant [PMID 31601247]; hydralazine [PMID 17183730]; methylparaben [PMID 31745603]; nickel atom [PMID 25583101]; sunitinib [PMID 31533062]; tert-butyl hydroperoxide [PMID 15336504]; valproic acid [PMID 17183730, 23179753].